MNXR102787: PI4P5K 20 4 20 4

Reaction: Pail345p hs 20 4 20 4 + ADP = Pail45p hs 20 4 20 4 + ATP
Not balanced or not checked.
Compounds:
- Pail345p hs 20 4 20 4 (MNXM147558; biggM:pail345p_hs_20_4_20_4)
- ADP (MNXM40333; chebi:456216), C10H12N5O10P2, charge -3, SMILES NC1=NC=NC2=C1N=CN2[C@@H]1O[C@H](COP(=O)([O-])OP(=O)([O-])[O-])[C@@H](O)[C@H]1O
- Pail45p hs 20 4 20 4 (MNXM147567; biggM:pail45p_hs_20_4_20_4)
- ATP (MNXM3; chebi:30616), C10H12N5O13P3, charge -4, SMILES NC1=NC=NC2=C1N=CN2[C@@H]1O[C@H](COP(=O)([O-])OP(=O)([O-])OP(=O)([O-])[O-])[C@@H](O)[C@H]1O

The same reaction in each source database:
- BiGG PI4P5K_20_4_20_4 (PI4P5K 20 4 20 4): ADP C10H12N5O10P2 + H+ + Pail345p hs 20 4 20 4[c] = ATP C10H12N5O13P3 + Pail45p hs 20 4 20 4[c]
